# Pyruvate dehydrogenase E1 component (aceE, PA5015)

Organism: Pseudomonas aeruginosa PAO1
General function: Involved in oxidoreductase activity
Specific function: The pyruvate dehydrogenase complex catalyzes the overall conversion of pyruvate to acetyl-CoA and CO(2). It contains multiple copies of three enzymatic components:pyruvate dehydrogenase (E1), dihydrolipoamide acetyltransferase (E2) and lipoamide dehydrogenase (E3)

## Reactions
Pyruvic acid + Enzyme N6-(lipoyl)lysine <=> [Dihydrolipoyllysine-residue acetyltransferase] S-acetyldihydrolipoyllysine + Carbon dioxide

## Gene Ontology
Function: catalytic activity; oxidoreductase activity
Process: metabolic process; oxidation reduction